L-lysine biosynthesis V

Organisms with evidence: Saccharomyces cerevisiae, Azotobacter vinelandii, Thermus thermophilus, Klebsiella pneumoniae, Methanocaldococcus jannaschii, Rattus norvegicus, Homo sapiens, Pseudomonas putida KT2440, Sulfolobus acidocaldarius, Deinococcus radiodurans
Source: MetaCyc
The source copy stores no step order; order and directions below are inferred from shared metabolites.

Reactions in order:
1. 2-oxoglutarate + H2O + acetyl-CoA <=> H+ + (2R)-homocitrate + coenzyme A (EC 2.3.3.14; HOMOCITRATE-SYNTHASE-RXN)
   enzyme: homocitrate synthase [Saccharomyces cerevisiae], encoded by LYS21 (YDL131W); located in nuclear lumen
   enzyme: homocitrate synthase [Azotobacter vinelandii], encoded by nifV (P05342)
   enzyme: homocitrate synthase [Saccharomyces cerevisiae], encoded by LYS20 (YDL182W)
   enzyme: homocitrate synthase [Thermus thermophilus], encoded by hcs (TT_C1550); inhibited by L-arginine, L-lysine, S-(2-aminoethyl)-L-cysteine
   enzyme: homocitrate synthase, gene not recorded
   enzyme: (R)-homocitrate synthase, gene not recorded
   enzyme: homocitrate synthase [Klebsiella pneumoniae], encoded by nifV
   enzyme: homocitrate synthase [Methanocaldococcus jannaschii], encoded by aksA
2. (2R)-homocitrate => cis-homoaconitate + H2O (EC 4.2.1.114; RXN3O-1983; spontaneous)
   enzyme: (R)-homocitrate hydro-lyase, gene not recorded (protein homoaconitase)
   enzyme: (R)-homocitrate dehydratase [Methanocaldococcus jannaschii], encoded by hacA (MJ1003) + hacB (MJ1271)
   enzyme: (R)-homocitrate hydro-lyase [Saccharomyces cerevisiae], encoded by LYS4
3. cis-homoaconitate + H2O => (1R,2S)-homoisocitrate (EC 4.2.1.36; HOMOACONITATE-HYDRATASE-RXN)
   enzyme: cis-homoaconitate hydratase [Methanocaldococcus jannaschii], encoded by hacA (MJ1003) + hacB (MJ1271); inhibited by trans-homoaconitate, (2S)-homocitrate
   enzyme: homoaconitate hydratase [Thermus thermophilus], encoded by lysT (TT_C1547) + lysU (TT_C1546); cofactors: a [4Fe-4S] iron-sulfur cluster
   enzyme: homoisocitrate hydro-lyase, gene not recorded (protein homoaconitase)
   enzyme: homoisocitrate hydro-lyase [Saccharomyces cerevisiae], encoded by LYS4
4. (1R,2S)-homoisocitrate + NAD+ => 2-oxoadipate + CO2 + NADH (EC 1.1.1.87, 1.1.1.286; RXN-7970)
   enzyme: homoisocitrate dehydrogenase [Thermus thermophilus], encoded by hicdh (TTHA1378)
   enzyme: homo-isocitrate dehydrogenase, gene not recorded
   enzyme: threo-isohomocitrate dehydrogenase [Methanocaldococcus jannaschii], encoded by aksF (MJ1596)
   enzyme: homo-isocitrate dehydrogenase [Saccharomyces cerevisiae], encoded by LYS12
5. 2-oxoadipate + L-glutamate <=> L-2-aminoadipate + 2-oxoglutarate (EC 2.6.1.39; 2-AMINOADIPATE-AMINOTRANSFERASE-RXN)
   enzyme: α-aminoadipate aminotransferase [Rattus norvegicus], encoded by Aadat (Q64602); cofactors: pyridoxal 5'-phosphate
   enzyme: 2-aminoadipatee:2-oxoglutarate aminotransferase [Saccharomyces cerevisiae], encoded by ARO8 (YGL202W); cofactors: pyridoxal 5'-phosphate
   enzyme: 2-aminoadipate-2-oxoglutarate aminotransferase [Homo sapiens], encoded by AADAT (Q8N5Z0); cofactors: pyridoxal 5'-phosphate
   enzyme: L-2-aminoadipate aminotransferase [Thermus thermophilus], encoded by lysN (Q5SL82)
   enzyme: 2-aminoadipatee:2-oxoglutarate aminotransferase [Pseudomonas putida], encoded by Q88FI7 (PP_4108); located in cytosol
6. L-2-aminoadipate + an [amino group carrier protein]-C-terminal-L-glutamate + ATP => an [amino group carrier protein]-C-terminal-N-(1,5-dicarboxypentan-1-yl)-L-glutamine + ADP + phosphate + H+ (EC 6.3.2.43; RXN-15002)
   enzyme: L-2-aminoadipate--LysW ligase [Thermus thermophilus], encoded by lysX (TTHA1907); cofactors: Mg2+
   follows step 10
7. an [amino group carrier protein]-C-terminal-N-(1,5-dicarboxypentan-1-yl)-L-glutamine + ATP => an [amino group carrier protein]-C-terminal-N-(1-carboxy-5-phosphonooxy-5-oxopentan-1-yl)-L-glutamine + ADP (EC 2.7.2.17; RXN-5182)
   enzyme: [LysW]-L-L-2-aminoadipate 6-kinase [Sulfolobus acidocaldarius], encoded by lysZ (Saci_0751)
   enzyme: [LysW]-L-2aminoadipate 6-kinase, gene not recorded
   enzyme: [LysW]-L-2-aminoadipate 6-kinase [Thermus thermophilus], encoded by lysZ (Q5SH27)
   enzyme: [LysW]-L-2aminoadipate 6-kinase [Deinococcus radiodurans], encoded by lysZ
8. an [amino group carrier protein]-C-terminal-N-(1-carboxy-5-phosphonooxy-5-oxopentan-1-yl)-L-glutamine + NADPH + H+ => an [amino group carrier protein]-C-terminal-N-(1-carboxy-5-oxopentan-1-yl)-L-glutamine + NADP+ + phosphate (EC 1.2.1.103; RXN-5183)
   enzyme: [LysW]-L-2-aminoadipate 6-phosphate reductase [Thermus thermophilus], encoded by lysY (TT_C1542)
   enzyme: [LysW]-L-2-aminoadipate 6-phosphate reductase [Sulfolobus acidocaldarius], encoded by lysY (Saci_0750)
9. an [amino group carrier protein]-C-terminal-N-(1-carboxy-5-oxopentan-1-yl)-L-glutamine + L-glutamate <=> a [amino group carrier protein]-C-terminal-γ-(L-lysyl)-L-glutamate + 2-oxoglutarate (EC 2.6.1.118; RXN-5184)
   enzyme: L-2-aminoadipate semialdehyde transaminase [Thermus thermophilus], encoded by lysJ (TT_C1393)
   enzyme: [LysW]-L-2-aminoadipate semialdehyde transaminase [Sulfolobus acidocaldarius], encoded by lysJ (Saci_0755)
10. a [amino group carrier protein]-C-terminal-γ-(L-lysyl)-L-glutamate + H2O => L-lysine + an [amino group carrier protein]-C-terminal-L-glutamate (EC 3.5.1.130; RXN-5185)
   enzyme: [amino group carrier protein]-L-lysine lysine-hydrolase [Thermus thermophilus], encoded by lysK (TT_C1396)
   enzyme: L-2-aminoadipate carrier protein]-L-lysine lysine-hydrolase [Sulfolobus acidocaldarius], encoded by lysK (Saci_0756)

Genes (23): LYS21, nifV, LYS20, hcs, aksA, hacA, hacB, LYS4, lysT, lysU, hicdh, aksF, LYS12, Aadat, ARO8, AADAT, lysN, Q88FI7, lysX, lysZ, lysY, lysJ, lysK

Identifier: PWY-3081
Pathway class: L-lysine Biosynthesis
Expected taxonomic range: Archaea; Bacteria
Key reactions: [amino-group carrier protein]-L-2-aminoadipate ligase; [LysW]-L-2aminoadipate 6-kinase; [amino-group carrier protein]-L-2-aminoadipate 6-phosphate reductase
